Organism: Pleurotus ostreatus (Oyster mushroom) (Agaricus ostreatus)

Sub-pathway: trans-cinnamate from L-phenylalanine
Step 1 of 1: Phenylalanine ammonia-lyase 1, gene PAL1, UniProt A0A4Y6HUI7, EC 4.3.1.24
  L-phenylalanine = (E)-cinnamate + NH4(+) [RHEA:21384] PMID:31655558
  Location: Cytoplasm
  Evidence for the pathway: curator inference
Step 1 of 1: Phenylalanine ammonia-lyase 2, gene PAL2, UniProt A0A4Y6HUD7, EC 4.3.1.24
  L-phenylalanine = (E)-cinnamate + NH4(+) [RHEA:21384] PMID:31655558
  Location: Cytoplasm
  Evidence for the pathway: curator inference

Pathway: trans-cinnamate biosynthesis (phenylpropanoid metabolism) in Pleurotus ostreatus (Oyster mushroom) (Agaricus ostreatus).
